Organism: Methanoculleus marisnigri (strain ATCC 35101 / DSM 1498 / JR1)

Member: 7-cyano-7-deazaguanine synthase, gene queC (Memar_2210), UniProt A3CXN3, EC 6.3.4.20
  7-carboxy-7-carbaguanine + NH4(+) + 2 ATP => 7-cyano-7-carbaguanine + 2 AMP + 2 diphosphate + 2 H(+) [RHEA:27982]
  7-carboxy-7-carbaguanine + ATP + H(+) => 7-carboxyadenylyl-7-carbaguanine + diphosphate [RHEA:85175]
  7-carboxyadenylyl-7-carbaguanine + NH4(+) => 7-amido-7-carbaguanine + AMP + 2 H(+) [RHEA:85179]
  7-amido-7-carbaguanine + ATP => 7-iminomethyladenylyl-7-carbaguanine + diphosphate [RHEA:85183]
  7-iminomethyladenylyl-7-carbaguanine => 7-cyano-7-carbaguanine + AMP + H(+) [RHEA:85187]
  Cofactors: Zn(2+)
  Function: Catalyzes the ATP-dependent conversion of 7-carboxy-7-deazaguanine (CDG) to 7-cyano-7-deazaguanine (preQ(0)).
  Evidence for the pathway: by sequence model

Pathway: 7-cyano-7-deazaguanine biosynthesis (purine metabolism) in Methanoculleus marisnigri (strain ATCC 35101 / DSM 1498 / JR1).
